EC 1.3.1.86: crotonyl-CoA reductase

Reaction catalysed:
- butanoyl-CoA + NADP(+) = (2E)-butenoyl-CoA + NADPH + H(+)
Other names: 3-hydroxyacyl CoA reductase; butyryl-CoA dehydrogenase; enoyl-coenzyme A reductase; ethylene reductase; short-chain acyl-coenzyme A dehydrogenase; unsaturated acyl coenzyme A reductase
Comments:
- Catalyzes the reaction in the reverse direction.
- This enzyme from Streptomyces collinus is specific for (E)-but-2-enoyl-CoA, and is proposed to provide butanoyl-CoA as a starter unit for straight-chain fatty acid biosynthesis.
Class: Oxidoreductases (EC 1.-.-.-) > Acting on the CH-CH group of donors (EC 1.3.-.-) > With NAD(+) or NADP(+) as acceptor (EC 1.3.1.-)
Rhea reactions: butanoyl-CoA + NADP(+) = (2E)-butenoyl-CoA + NADPH + H(+) (RHEA:27906)
Cofactors recorded on its proteins: Zn(2+) (1)
Pathways recorded on its proteins:
- Lipid metabolism; fatty acid metabolism (1)

Swiss-Prot proteins (3 in 3 organisms):
- Euglena gracilis: TER (Q5EU90)
- Streptomyces avermitilis (strain ATCC 31267 / DSM 46492 / JCM 5070 / NBRC 14893 / NCIMB 12804 / NRRL 8165 / MA-4680): ccrA2 (Q82LU9)
- Streptomyces collinus: ccr (Q53865)
